trimethyllysine
Rattus norvegicus, Comparative Toxicogenomics Database, MeSH C003712

Effects on cell and tissue processes:
- [Cisplatin affects regulation of metabolic process] which results in increased abundance of trimethyllysine, in Urine (PMID 31926187)
